3-oxo-eicosatrienoyl-CoA (cpd30766) in ModelSEED biochemistry

formula C41H62N7O18P3S, charge -4, mass 1065.958; SMILES CC/C=C\C/C=C\C/C=C\CCCCCCCC(=O)CC(=O)SCCNC(=O)CCNC(=O)[C@H](O)C(C)(C)COP(=O)([O-])OP(=O)([O-])OC[C@H]1O[C@@H](n2cnc3c(N)ncnc32)[C@H](O)[C@@H]1OP(=O)([O-])[O-]; InChIKey DFYFQQXXTCLFNG-UBQHHBPXSA-J

Synonyms: (11Z,14Z,17Z)-3-oxoeicosatrienoyl-CoA; (11Z,14Z,17Z)-3-oxoeicosatrienoyl-CoA(4-); (11Z,14Z,17Z)-3-oxoeicosatrienoyl-conezyme A(4-); (11Z,14Z,17Z)-3-oxoicosa-11,14,17-trienoyl-CoA; (11Z,14Z,17Z)-3-oxoicosatrienoyl-CoA; (11Z,14Z,17Z)-3-oxoicosatrienoyl-conezyme A(4-); 3'-phosphonatoadenosine 5'-{3-[(3R)-3-hydroxy-2,2-dimethyl-4-({3-[(2-{[(11Z,14Z,17Z)-3-oxoicosa-11,14,17-trienoyl]sulfanyl}ethyl)amino]-3-oxopropyl}amino)-4-oxobutyl] diphosphate}; 3-keto-(11Z,14Z,17Z)-eicosatrienoyl-CoA(4-)

MetaCyc CPD-14422; ChEBI 74054

Formed in:
- NAD-P-OR-NOP + 3-hydroxy-eicosatrienoyl-CoA <=> H+ + NADH-P-OR-NOP + 3-oxo-eicosatrienoyl-CoA (rxn40562, EC 1.1.1.330)
- H+ + Malonyl-CoA + alpha-Linolenoyl-CoA <=> CoA + CO2 + 3-oxo-eicosatrienoyl-CoA (rxn44578)
Consumed in:
- NADPH + H+ + 3-oxo-eicosatrienoyl-CoA <=> NADP + 3-hydroxy-eicosatrienoyl-CoA (rxn37724, EC 1.1.1.100)
- NADH + H+ + 3-oxo-eicosatrienoyl-CoA <=> NAD + 3-hydroxy-eicosatrienoyl-CoA (rxn37725, EC 1.1.1.100)